Pathway figure: Transcriptional regulation of carotenoid biosynthesis pathway (CBP) genes in photosynthetic tissues
Paper: Transcriptional Regulation of Carotenoid Biosynthesis in Plants: So Many Regulators, So Little Consensus. Lauren Stanley, et al. Front Plant Sci. 2019;10:1017. PMC6695471, F1
Text mining of the figure suggests these Homo sapiens genes: COP1, DET1, DDB1, PIF1

Caption: Transcriptional regulation of carotenoid biosynthesis pathway (CBP) genes in photosynthetic tissues. The regulation of CBP genes in response to light (sun), senescence (leaf), and high temperature (thermometer) and by epigenetic controls (DNA) is shown. The carotenoid biosynthesis pathway is in black, with carotenoid biosynthesis genes indicated in dark blue. Carotenoid regulators discussed in the paper are shown in light blue, with other regulators in purple. Green arrows indicate positive regulation, while blunt red arrows indicate negative regulation. Solid lines show direct interactions, while dotted lines show indirect/unknown interactions. GGPP, geranylgeranyl pyrophosphate; PSY, phytoene synthase; PDS, phytoene desaturase; Z-ISO, 15-cis-zeta-carotene isomerase; ZDS, zeta-carotene desaturase; CRTISO, carotene isomerase; LCYB, lycopene beta-cyclase; CYCB, chromoplast-specific lycopene beta-cyclase; BCH, beta-carotene hydroxylase; ZEP, zeaxanthin epoxidase; VDE, violaxanthin deepoxidase; NSY, neoxanthin synthase; LCYE, lycopene epsilon-cyclase; CYP97A3, cytochrome P450–type beta-hydroxylase; CYP97C1, cytochrome P450–type epsilon-hydroxylase.
